Menaquinone biosynthesis in Nocardioides sp. (strain ATCC BAA-499 / JS614)

Class: Quinol/quinone metabolism

Member: 2-succinyl-5-enolpyruvyl-6-hydroxy-3-cyclohexene-1-carboxylate synthase, gene menD (Noca_0510), UniProt A1SE17, EC 2.2.1.9
  isochorismate + 2-oxoglutarate + H(+) = 5-enolpyruvoyl-6-hydroxy-2-succinyl-cyclohex-3-ene-1-carboxylate + CO2 [RHEA:25593]
  Cofactors: Mg(2+), Mn(2+), thiamine diphosphate
  Evidence for the pathway: by sequence model

Sub-pathway: menaquinol from 1,4-dihydroxy-2-naphthoate
Step 2 of 2: Demethylmenaquinone methyltransferase, gene menG (Noca_0519), UniProt A1SE26, EC 2.1.1.163
  a 2-demethylmenaquinol + S-adenosyl-L-methionine = a menaquinol + S-adenosyl-L-homocysteine + H(+) [RHEA:42640]
  Function: Methyltransferase required for the conversion of demethylmenaquinol (DMKH2) to menaquinol (MKH2).
  Evidence for the pathway: by sequence model
